Organism: Homo sapiens

Steps in order:

(1) Unwinding of DNA for the nascent HIV-1 transcript
The human BTF2 basic transcription factor (also called TFIIH), is required for class1 gene transcription of HIV transcripts. TFIIH has an adenosine triphosphate-dependent DNA helicase activity. The helicase activity is closely associated with the multi-subunit BTF2/TFIIH transcription factor which also has a CTD protein kinase activity.
NTP(4-) + HIV-1 transcription complex → PPi + HIV-1 transcription complex
Takes place in: nucleoplasm
Enzyme or catalyst: TFIIH, 3'-5' DNA helicase activity (active unit: ERCC3) (EC 5.6.2.4)
Where:
  NTP(4-) = nucleoside 5'-triphoshate(4-)
  HIV-1 transcription complex = complex of TFIIA, TFIIH, HIV-1 template DNA with first transcript dinucleotide, opened to +8 position, GTF2B, TFIIE, RNA Polymerase II (unphosphorylated):TFIIF complex, TFIID
  TFIIA = complex of GTF2A1(1-274), GTF2A1(275-376), GTF2A2
  TFIIH = complex of GTF2H2, GTF2H5, ERCC2, ERCC3, GTF2H4, CAK, GTF2H1, GTF2H3
  CAK = complex of CDK7, MNAT1, CCNH
  TFIIE = complex of GTF2E2, GTF2E1
  RNA Polymerase II (unphosphorylated):TFIIF complex = complex of TFIIF, RNA Polymerase II holoenzyme complex (unphosphorylated)
  TFIIF = complex of GTF2F2, GTF2F1
  RNA Polymerase II holoenzyme complex (unphosphorylated) = complex of POLR2J, POLR2G, POLR2H, POLR2E, POLR2L, POLR2B, POLR2K, POLR2I, POLR2D, POLR2A, POLR2C, POLR2F
  TFIID = complex of TAF3, TAF12, TAF11, TAF9, TAF2, TAF4, TAF9B, TAF1,TAF1L, TAF5, TBP, TAF4B, TAF13, TAF7,TAF7L, TAF6, TAF15, TAF10, TAF8
  TAF1,TAF1L = any of TAF1, TAF1L
  TAF7,TAF7L = any of TAF7, TAF7L
References, PMID: 11784853, 8465201, 9405375
Follows, from another pathway: Newly formed phosphodiester bond stabilized and PPi released
Followed by: step 2

(2) Addition of the third nucleotide on the nascent HIV-1 transcript
Formation of the second phosphodiester bond creates a 3-nt product. This short transcript is still loosely associated with the RNA polymerase II initiation complex and can dissociate to yield abortive products, which are not further extended. The transcription complex still requires continued ATP-hydrolysis by TFIIH and remains sensitive to single-stranded oligo-nucleotide inhibition.
The open region (“transcription bubble”) expands concomitant with the site of RNA-extension. In this case this region spans positions -9 to +3.
NTP(4-) + HIV-1 transcription complex → PPi + HIV-1 transcription complex containing 3 nucleotide long transcript
Takes place in: nucleoplasm
Enzyme or catalyst: RNA Polymerase II (unphosphorylated):TFIIF complex, DNA-directed RNA polymerase activity (active unit: RNA Polymerase II holoenzyme complex (unphosphorylated)) (EC 2.7.7.6)
Where:
  HIV-1 transcription complex containing 3 nucleotide long transcript = complex of TFIIA, TFIIH, HIV-1 template DNA:3 nucleotide transcript hybrid, GTF2B, TFIIE, RNA Polymerase II (unphosphorylated):TFIIF complex, TFIID
References, PMID: 11784853, 9405375
Followed by: step 3, step 9

(3) Unwinding of DNA for the nascent HIV-1 transcript: Second Transition
The human BTF2 basic transcription factor (also called TFIIH), is required for class1 gene transcription of the second round of HIV transcripts. TFIIH has an adenosine triphosphate-dependent DNA helicase activity. The helicase activity is closely associated with the multi-subunit BTF2/TFIIH transcription factor which also has a CTD protein kinase activity.
NTP(4-) + HIV-1 transcription complex containing 3 nucleotide long transcript → PPi + HIV-1 transcription complex containing 3 nucleotide long transcript
Takes place in: nucleoplasm
Enzyme or catalyst: TFIIH, 3'-5' DNA helicase activity (active unit: ERCC3) (EC 5.6.2.4)
References, PMID: 11784853, 8465201, 9405375
Followed by: step 4

(4) Addition of the fourth nucleotide on the nascent HIV-1 transcript: Second Transition
Formation of the third phosphodiester bond creates a 4-nt product. This commits the initiation complex to promoter escape. The short 4-nt transcript is still loosely associated with the RNA polymerase II initiation complex and can dissociate to yield abortive products, which are not further extended. Inhibition of ATP-hydrolysis by TFIIH does not lead to collapse of the open region any longer. The transcription complex has lost the sensitivity to single-stranded oligo-nucleotide inhibition. However, ATP-hydrolysis and TFIIH are required for efficient promoter escape. The open region ("transcription bubble") expands concomitant with the site of RNA-extension. In this case this region spans positions -9 to +4.
NTP(4-) + HIV-1 transcription complex containing 3 nucleotide long transcript → PPi + HIV-1 transcription complex containing 4 nucleotide long transcript + GTF2B
Takes place in: nucleoplasm
Enzyme or catalyst: RNA Polymerase II (unphosphorylated):TFIIF complex, DNA-directed RNA polymerase activity (active unit: RNA Polymerase II holoenzyme complex (unphosphorylated)) (EC 2.7.7.6)
Where:
  HIV-1 transcription complex containing 4 nucleotide long transcript = complex of TFIIA, HIV-1 template DNA:4 nucleotide transcript hybrid, TFIIH, TFIIE, RNA Polymerase II (unphosphorylated):TFIIF complex, TFIID
References, PMID: 11784853, 9405375
Followed by: step 5, step 9

(5) Addition of nucleotides 5 through 9 on the growing HIV-1 transcript
Formation of the second phosphodiester bond creates a 3-nt product. This transcript is still loosely associated with the RNA polymerase II initiation complex and can dissociate to yield abortive products, which are not further extended. At this stage pausing by RNA polymerase II may result in repeated slippage and reextension of the nascent RNA. The transcription complex still requires continued ATP-hydrolysis by TFIIH for efficient promoter escape. Basal transcription factor TFIIE dissociates from the initiation complex before position +10.
Basal transcription factor TFIIF may reassociate and can stimulate transcription elongation at multiple stages. The open region (“transcription bubble”) expands concomitant with the site of RNA-extension, eventually reaching an open region from -9 to +9.
HIV-1 transcription complex containing 4 nucleotide long transcript + 5 NTP(4-) → TFIIA + 5 PPi + HIV-1 transcription complex containing 9 nucleotide long transcript + TFIIE + TFIID
Takes place in: nucleoplasm
Enzyme or catalyst: RNA Polymerase II (unphosphorylated):TFIIF complex, DNA-directed RNA polymerase activity (active unit: RNA Polymerase II holoenzyme complex (unphosphorylated)) (EC 2.7.7.6)
Where:
  HIV-1 transcription complex containing 9 nucleotide long transcript = complex of TFIIH, HIV-1 template DNA:9 nucleotide transcript hybrid, RNA Polymerase II (unphosphorylated):TFIIF complex
References, PMID: 11739720, 7601352, 9405375, 9256425
Followed by: step 8, step 6

(6) Addition of nucleotides 10 and 11 on the growing HIV-1 transcript: Third Transition
Formation of phosphodiester bonds nine and ten creates RNA products, which do not dissociate from the RNA pol II initiation complex. The transcription complex has enter the productive elongation phase. TFIIH and ATP-hydrolysis are required for efficient promoter escape. The open region (“transcription bubble”) expands concomitant with the site of RNA-extension. The region upstream from the transcription start site (-9 to -3) collapses to the double-stranded state. TFIIH remains associated to the RNA pol II initiation complex.
2 NTP(4-) + HIV-1 transcription complex containing 9 nucleotide long transcript → 2 PPi + HIV-1 transcription complex containing 11 nucleotide long transcript
Takes place in: nucleoplasm
Enzyme or catalyst: RNA Polymerase II (unphosphorylated):TFIIF complex, DNA-directed RNA polymerase activity (active unit: RNA Polymerase II holoenzyme complex (unphosphorylated)) (EC 2.7.7.6)
Where:
  HIV-1 transcription complex containing 11 nucleotide long transcript = complex of TFIIH, HIV-1 template DNA:11 nucleotide transcript hybrid, RNA Polymerase II (unphosphorylated):TFIIF complex
References, PMID: 7601352, 9405375
Followed by: step 7

(7) Addition of nucleotides between position +11 and +30 on HIV-1 transcript
RNA polymerase II transcription complexes are susceptible to transcriptional stalling and arrest, when extending nascent transcripts to 30-nt. This susceptibility depends on presence on down-stream DNA, the particular DNA-sequence of the template and presence of transcription factors. Transcription factor TFIIH remains associated to the RNA pol II elongation complex until position +30. At this stage transcription elongation factor TFIIS can rescue stalled transcription elongation complexes. The transcription bubble varies between 13- and 22-nt in size.
NTP(4-) + HIV-1 transcription complex containing 11 nucleotide long transcript → PPi + HIV-1 transcription complex containing transcript to +30
Takes place in: nucleoplasm
Enzyme or catalyst: RNA Polymerase II (unphosphorylated):TFIIF complex, DNA-directed RNA polymerase activity (active unit: RNA Polymerase II holoenzyme complex (unphosphorylated)) (EC 2.7.7.6)
Where:
  HIV-1 transcription complex containing transcript to +30 = complex of TFIIH, RNA Polymerase II (unphosphorylated):TFIIF complex, HIV-1 template DNA:30 nt transcript hybrid
References, PMID: 9353262, 7601352, 11433015, 11486021
Leads on, in another pathway, to: Extrusion of 5'-end of 30 nt long HIV-1 transcript through the pore in Pol II complex

(8) Abortive HIV-1 Initiation After Second Transition
At the beginning of this reaction, 1 molecule of 'HIV-1 transcription complex containing 4-9 nucleotide long transcript' is present. At the end of this reaction, 1 molecule of 'TFIIH', 1 molecule of 'TFIIE', 1 molecule of 'HIV-1 template DNA:4-9 nucleotide transcript hybrid', and 1 molecule of 'RNA Polymerase II (unphosphorylated):TFIIF complex' are present.
This reaction takes place in the 'nucleus'.
HIV-1 transcription complex containing 4-9 nucleotide long transcript → TFIIH + TFIIE + HIV-1 template DNA:4-9 nucleotide transcript hybrid + RNA Polymerase II (unphosphorylated):TFIIF complex
Takes place in: nucleoplasm
Where:
  HIV-1 transcription complex containing 4-9 nucleotide long transcript = complex of TFIIH, TFIIE, HIV-1 template DNA:4-9 nucleotide transcript hybrid, RNA Polymerase II (unphosphorylated):TFIIF complex
References, PMID: 1939271

(9) Abortive HIV-1 Initiation Before Second Transition
At the beginning of this reaction, 1 molecule of 'HIV-1 Promoter Escape Complex' is present. At the end of this reaction, 1 molecule of 'TFIIA', 1 molecule of 'TFIIH', 1 molecule of 'HIV-1 template DNA containing promoter with transcript of 2 or 3 nucleotides', 1 molecule of 'TFIIE', 1 molecule of 'TFIID', 1 molecule of 'TFIIB', and 1 molecule of 'RNA Polymerase II (unphosphorylated):TFIIF complex' are present.
This reaction takes place in the 'nucleus'.
HIV-1 Promoter Escape Complex → TFIIA + TFIIH + GTF2B + TFIIE + HIV-1 template DNA containing promoter with transcript of 2 or 3 nucleotides + RNA Polymerase II (unphosphorylated):TFIIF complex + TFIID
Takes place in: nucleoplasm
Where:
  HIV-1 Promoter Escape Complex = complex of TFIIA, TFIIH, GTF2B, TFIIE, HIV-1 template DNA containing promoter with transcript of 2 or 3 nucleotides, RNA Polymerase II (unphosphorylated):TFIIF complex, TFIID
References, PMID: 1939271

Genes (48): CCNH, CDK7, ERCC2, ERCC3, GTF2A1, GTF2A2, GTF2B, GTF2E1, GTF2E2, GTF2F1, GTF2F2, GTF2H1, GTF2H2, GTF2H3, GTF2H4, GTF2H5, MNAT1, POLR2A, POLR2B, POLR2C, POLR2D, POLR2E, POLR2F, POLR2G, POLR2H, POLR2I, POLR2J, POLR2K, POLR2L, TAF1, TAF10, TAF11, TAF12, TAF13, TAF15, TAF1L, TAF2, TAF3, TAF4, TAF4B, TAF5, TAF6, TAF7, TAF7L, TAF8, TAF9, TAF9B, TBP

Name of the pathway: RNA Polymerase II HIV Promoter Escape
Reactome R-HSA-167162

Parent pathway: Transcription of the HIV genome

RNA Polymerase II promoter escape occurs after the first phosphodiester bond has been created.